MNXR173243: 1,4-alpha-D-Glucan glucohydrolase

Reaction: alpha-D-glucose (MNXM1105027) = H2O (WATER)
Not balanced or not checked.
Compounds:
- alpha-D-glucose (MNXM1105027; chebi:17925), C6H12O6, charge 0, SMILES OC[C@H]1O[C@H](O)[C@H](O)[C@@H](O)[C@@H]1O
- H2O (WATER; mnx:WATER), H2O, charge 0, SMILES [H]O[H]
EC numbers: 3.2.1.3 (glucan 1,4-alpha-glucosidase); 3.2.1.58 (glucan 1,3-beta-glucosidase); 3.2.1.59 (glucan endo-1,3-alpha-glucosidase)

The same reaction in each source database:
- ModelSEED rxn15251 (1,4-alpha-D-Glucan glucohydrolase; 1,3(1,3,1,4)-alpha-D-glucan 3-glucanohydrolase; 1,3-beta-glucan glucohydrolase; 3-alpha-D-glucan 3-glucanohydrolase; 3-beta-D-glucan glucohydrolase; R01790; beta-1,3-glucan exo-hydrolase; cariogenanase; cariogenase; endo-(1->3)-alpha-glucanase; endo-1,3-alpha-D-glucanase; endo-1,3-alpha-glucanase; exo (1->3)-glucanohydrolase; exo-1,3-beta-glucosidase; glucan 1,3-beta-glucosidase; glucan endo-1,3-alpha-glucosidase; mutanase): H2O = alpha-D-Glucose
- ModelSEED rxn17977 (beta-1,3-glucan exo-hydrolase; 1,3(1,3,1,4)-alpha-D-glucan 3-glucanohydrolase; 1,3-beta-glucan glucohydrolase; 1,4-alpha-D-Glucan glucohydrolase; 3-alpha-D-glucan 3-glucanohydrolase; 3-beta-D-glucan glucohydrolase; 3.2.1.58-RXN.e; cariogenanase; cariogenase; endo-(1->3)-alpha-glucanase; endo-1,3-alpha-D-glucanase; endo-1,3-alpha-glucanase; exo (1->3)-glucanohydrolase; exo-1,3-beta-glucosidase; glucan 1,3-beta-glucosidase; glucan endo-1,3-alpha-glucosidase; mutanase): H2O = alpha-D-Glucose
